Regulon: LiuR regulon
Species: Shewanella oneidensis MR-1
Database: RegPrecise 3
Biological process: Branched-chain amino acid degradation
Regulator family: MerR
Regulator locus tag: SO_1898
Regulog: LiuR - Shewanellaceae
Regulator type: Transcription factor
Regulation mode: repressor
Size: 29 genes in 9 operons
Method: comparative genomics reconstruction; positions are relative to the first gene's start codon

Regulated operons:
Operon ldh
  Site: CCTTACGTTTACGTAAAG at -171 (score 6)
  ldh (SO_2638): leucine dehydrogenase
Operon gltB-gltD
  Site: GTTGACGTTAACGTCAAG at -188 (score 5.9)
  gltB (SO_1325): glutamate synthase, large subunit
  gltD (SO_1324): glutamate synthase, small subunit
Operon bkdA1-bkdA2-bkdB
  Site: GTTTACGTTAACGTAATG at -90 (score 6.2)
  bkdA1 (SO_2339): 3-methyl-2-oxobutanoate dehydrogenase complex, E1 component, alpha subunit
  bkdA2 (SO_2340): 3-methyl-2-oxobutanoate dehydrogenase complex, E1 component, beta subuni
  bkdB (SO_2341): 3-methyl-2-oxobutanoate dehydrogenase complex, E2 component
Operon aceB-aceA
  Site: GTTTACGTAAACGTAAAA at -524 (score 6)
  aceB (SO_1483): malate synthase A
  aceA (SO_1484): isocitrate lyase
Operon thrA-thrB-thrC
  Site: CATTACGTTTACGTCAAC at -372 (score 5.7)
  thrA (SO_3415): aspartate kinase
  thrB (SO_3414): homoserine kinase
  thrC (SO_3413): threonine synthase
Operon liuR-liuA-liuB-liuC-liuD-liuE-liuF-liuG
  Site: CTTTACCTTTACGTAAAC at -59 (score 6)
  liuR (SO_1898): branched chain amino acid metabolism regulator, MerR family
  liuA (SO_1897): isovaleryl-CoA dehydrogenase
  liuB (SO_1896): 3-methylcrotonyl CoA carboxylase, beta subunit
  liuC (SO_1895): methylglutaconyl-CoA hydratase
  liuD (SO_1894): methylcrotonyl-CoA carboxylase, biotin-containing subunit
  liuE (SO_1893): hydroxymethylglutaryl-CoA lyase
  liuF (SO_1892): acetyl-CoA:acetoacetate-CoA transferase, beta subunit
  liuG (SO_1891): acetyl-CoA:acetoacetate-CoA transferase, alpha subunit
Operon ivdA-ivdB-ivdC-ivdD-ivdE-ivdF-ivdG
  Site: CTTTACGTTCGCGTAAAC at -96 (score 5.9)
  ivdA (SO_1677): 3-ketoacyl-CoA thiolase
  ivdB (SO_1678): methylmalonate-semialdehyde dehydrogenase
  ivdC (SO_1679): branched-chain acyl-CoA dehydrogenase
  ivdD (SO_1680): enoyl-CoA hydratase
  ivdE (SO_1681): 3-hydroxyisobutyryl-CoA hydrolase
  ivdF (SO_1682): 3-hydroxyisobutyrate dehydrogenase
  ivdG (SO_1683): 3-hydroxyacyl-CoA dehydrogenase
Operon tyrR
  Site: CTTTACGTTTGCGTAAAC at -122 (score 6)
  tyrR (SO_1669): aromatic amino acid biosynthesis/transport transciptional regulator
Operon etfB-etfA
  Site: ATTGACGTTAACGTTAAC at -98 (score 5.2)
  etfB (SO_3145): electron transfer flavoprotein, beta subunit
  etfA (SO_3144): electron transfer flavoprotein, alpha subunit
